8-O-methylfusarubin biosynthesis

Organisms with evidence: Fusarium haematococcum, Fusarium fujikuroi
Source: MetaCyc
The source copy stores no step order; order and directions below are inferred from shared metabolites.

Identifier: PWY-7689
Pathway class: Polyketide Biosynthesis
Expected taxonomic range: Fungi

Reactions in order:
1. acetyl-CoA + 6 malonyl-CoA + a soluble [acyl-carrier protein] + 6 H+ => a pentadecane-2,4,6,8,10,12,14-heptonyl-[acp] + 7 coenzyme A + 6 CO2 (EC 2.3.1.-; RXN-16855)
   enzyme: fusarubinaldehyde synthase [Fusarium haematococcum], encoded by PKS1
   enzyme: fusarubinaldehyde synthase [Gibberella fujikuroi], encoded by fsr1 (FFUJ_03984)
   follows step 2
2. a pentadecane-2,4,6,8,10,12,14-heptonyl-[acp] + NAD(P)H + H+ => 6-O-demethylfusarubinaldehyde + a soluble [acyl-carrier protein] + 2 H2O + NAD(P)+ (EC 2.3.1.-; RXN-16856)
   enzyme: fusarubinaldehyde synthase [Fusarium haematococcum], encoded by PKS1
   enzyme: fusarubinaldehyde synthase [Gibberella fujikuroi], encoded by fsr1 (FFUJ_03984)
3. S-adenosyl-L-methionine + 6-O-demethylfusarubinaldehyde => fusarubinaldehyde + S-adenosyl-L-homocysteine + H+ (EC 2.1.1.-; RXN-16857)
   enzyme: 6-O-demethylfusarubinaldehyde 6-O-methyltransferase, gene not recorded (protein fusarubinaldehyde O-methyltransferase)
   enzyme: 6-O-demethylfusarubinaldehyde 6-O-methyltransferase [Gibberella fujikuroi], encoded by fsr2
4. S-adenosyl-L-methionine + fusarubinaldehyde => 8-O-methylfusarubinaldehyde + S-adenosyl-L-homocysteine + H+ (EC 2.1.1.-; RXN-16858)
   enzyme: fusarubinaldehyde 8-O-methyltransferase, gene not recorded (protein fusarubinaldehyde O-methyltransferase)
   enzyme: fusarubinaldehyde 8-O-methyltransferase [Gibberella fujikuroi], encoded by fsr2
5. 8-O-methylfusarubinaldehyde + NADPH + H+ + oxygen => 8-O-methyl-5-hydroxy-fusarubinaldehyde + NADP+ + H2O (EC 1.14.13.-; RXN-16859)
   enzyme: 8-O-methylfusarubinaldehyde 5-monooxygenase [Gibberella fujikuroi], encoded by fsr3 (FFUJ_03986)
6. 8-O-methyl-5-hydroxy-fusarubinaldehyde + NADPH + H+ + oxygen => 8-O-methyl-5,10-dihydroxy-fusarubinaldehdye + NADP+ + H2O (EC 1.14.13.-; RXN-16860)
   enzyme: 8-O-methyl-5-hydroxy-fusarubinaldehyde 10-monooxygenase [Gibberella fujikuroi], encoded by fsr3 (FFUJ_03986)
7. 8-O-methyl-5,10-dihydroxy-fusarubinaldehdye => 8-O-methylfusarubin alcohol (EC 1.1.1.-; RXN-16861)
   enzyme: 8-O-methyl-5,10-dihydroxy-fusarinaldehyde reductase [Gibberella fujikuroi], encoded by fsr3 (FFUJ_03986)
8. 8-O-methylfusarubin alcohol => 8-O-methylfusarubin (RXN-16862; spontaneous)
9. 8-O-methylfusarubin alcohol => 8-O-methylnectriafurone (RXN-16863)
   no enzyme is linked to this step in the database
   follows step 7
10. 8-O-methylfusarubinaldehyde => 8-O-methyl-13-carboxynorjavanicin (RXN-16864)
   enzyme: 8-O-methylfusarubinaldehyde monooxygenase [Gibberella fujikuroi], encoded by fsr3 (FFUJ_03986)
   follows step 4
11. 8-O-methyl-13-carboxynorjavanicin + H+ => 8-O-methyl-fusarubinlactone (RXN-16865; spontaneous)
12. 8-O-methyl-fusarubinlactone => 8-O-methylanhydrofusarubinlactol (RXN-16866)
   no enzyme is linked to this step in the database
13. 8-O-methyl-13-carboxynorjavanicin => 8-O-methyl-13-hydroxynorjavanicin + CO2 (RXN-16867)
   enzyme: 8-O-methyl-13-carboxynorjavanicin monooxygenase [Gibberella fujikuroi], encoded by fsr3 (FFUJ_03986)
   follows step 10

Genes (4): PKS1, fsr1, fsr2, fsr3
